Pathway figure: Cloning and expression analysis of cinnamoyl-CoA reductase (CCR) genes in sorghum
Paper: Cloning and expression analysis of cinnamoyl-CoA reductase (CCR) genes in sorghum. Jieqin Li, et al. PeerJ. 2016;4:e2005. PMC4878380, F1
Automatic matches of the figure's words to Homo sapiens gene names (unchecked): CAD

Caption: Abbreviations: PAL, phenylalaine ammonia-lyase; C4H, cinnamate 4-hydroxylase; 4CL, 4-coumarate: CoA ligase; HCT, p-hydroxycinnamoyl-CoA: quinate shikimate p-hydroxycinnamoyltransferase; C3H, p-coumarate 3-hydroxylase; CCoAOMT, caffeoyl-CoA O-methyltransferase; CCR, cinnamoyl-CoA reductase; CAD, cinnamyl alcohol dehydrogenase.
